MNXR110125: geranylgeranyl-diphosphate diphosphate-lyase (cyclizing, taxadiene forming)

Reaction: diphosphate + taxa-4(5),11(12)-diene = (2E,6E,10E)-geranylgeranyl diphosphate
Mass and charge balanced.
Compounds:
- diphosphate (MNXM11; chebi:33019), HO7P2, charge -3, SMILES [H]OP(=O)([O-])OP(=O)([O-])[O-]
- taxa-4(5),11(12)-diene (MNXM1780; chebi:30037), C20H32, charge 0, SMILES CC1=CCC[C@@]2(C)CCC3=C(C)CC[C@@H](C[C@H]12)C3(C)C
- (2E,6E,10E)-geranylgeranyl diphosphate (MNXM728266; chebi:58756), C20H33O7P2, charge -3, SMILES CC(C)=CCC/C(C)=C/CC/C(C)=C/CC/C(C)=C/COP(=O)([O-])OP(=O)([O-])[O-]
EC numbers: 4.2.3.17 (taxadiene synthase)

The same reaction in each source database:
- KEGG R06305 (geranylgeranyl-diphosphate diphosphate-lyase (cyclizing, taxadiene forming)): Geranylgeranyl diphosphate <=> Taxa-4(5),11(12)-diene + Diphosphate
- MetaCyc 4.2.3.17-RXN: geranylgeranyl diphosphate => diphosphate + taxa-4,11-diene
- Rhea 20912: (2E,6E,10E)-geranylgeranyl diphosphate = taxa-4(5),11(12)-diene + diphosphate
- ModelSEED rxn04179 (Geranylgeranyl-diphosphate diphosphate-lyase (cyclizing, taxadiene forming); Geranylgeranyl-diphosphate diphosphate-lyase (cyclizing, taxadiene; R06305; forming); geranylgeranyl-diphosphate diphosphate-lyase (cyclizing, taxa-4,11-diene-forming); geranylgeranyl-diphosphate diphosphate-lyase (cyclizing, taxadiene-forming); taxadiene synthase): Geranylgeranyl diphosphate = PPi + H+ + Taxa-4,11-diene
